Possible Homo sapiens genes, matched automatically to the figure's text: LEPR, JAK2, STAT3

Caption: The proposed physiological effect of amylin/leptin combination therapy is that amylin, a neuroendocrine pancreatic peptide that contributes to short-term energy regulation and leptin, a well established hormone that contributes to long-term energy regulation act synergistically in the CNS by decreasing food intake and increasing energy expenditure (A). In the arcuate nucleus, amylin increases the phosphorylation of signal transducer and activator of transcription 3 (STAT3) of the leptin signaling pathway resulting in an increase or restoration of central leptin sensitivity [,] (B) and therefore synergistic effects on weight loss, compared with either amylin or leptin administered alone [] (C).LepR: Leptin receptor.
Paper: Novel strategy for the use of leptin for obesity therapy. Charmaine S Tam, et al. Expert Opin Biol Ther. ;11(12):1677-1685. PMC4220672, F1
Pathway figure: Novel strategy for the use of leptin for obesity therapy
